1,2,3,4,6,7,8-heptachlorodibenzodioxin
Mus musculus, Comparative Toxicogenomics Database, MeSH C046839

1,2,3,4,6,7,8-heptachlorodibenzodioxin results in increased activity of protein:
- Ahr (PMID 25654323)

1,2,3,4,6,7,8-heptachlorodibenzodioxin results in increased expression of mRNA:
- Cyp1a1 (PMID 24472611)
